Regulated operon: ppiB
Organism: Bacillus subtilis 168
Source: DBTBS 4.1

Genes
Genes Synonyms Direction Genome position Function COG ID
ppiB cypBS - 2435360..2435791 COG0652O

Operon evidence: Northern blotting (0.5 kb transcript); upstream and downstream gene are on the opposite strand
Reference: Herrler M, et al. (1994), Sorokin A, et al. (1993), Azevedo V, et al. (1993)

Promoters

Binding factor Regulation Location Absolute position Binding seq.(cis-element) Experimental evidence
SigA Promoter -47:+17 2435806..2435869 AGCCGCGACAAGGAGAGACAGGCTATAACCTATACATAATCTCCTTTGAAAATTAAAATAAAGA Herrler M, et al. (1994): PE

Terminator

Terminator sequence Absolute position Position from stop codon Free energy [kcal/mol] Downstream of
AAAAGGCTTCCTCTTAGAGAGGAAGCTTTTTTTATTGGCCA
     >>>>>>>>>   <<<<<<<<<
2435325..2435345
15..35
-15.7
ppiB
